MNXR198941: Dipeptide transport via ABC system ala gly

Reaction: L alanylglycine (MNXM1368449) [side 1] + H(+) (MNXM1) [side 1] + ADP (MNXM40333) [side 1] + phosphate (MNXM9) [side 1] = L alanylglycine (MNXM1368449) [side 2] + ATP (MNXM3) [side 1] + H2O (WATER) [side 1]
Mass and charge balanced. Transport between compartments.
Compounds:
- L alanylglycine (MNXM1368449; biggM:L_alagly)
- H(+) (MNXM1; mnx:PROTON), H, charge 1, SMILES [H+]
- ADP (MNXM40333; chebi:456216), C10H12N5O10P2, charge -3, SMILES NC1=NC=NC2=C1N=CN2[C@@H]1O[C@H](COP(=O)([O-])OP(=O)([O-])[O-])[C@@H](O)[C@H]1O
- phosphate (MNXM9; chebi:43474), HO4P, charge -2, SMILES [H]OP(=O)([O-])[O-]
- ATP (MNXM3; chebi:30616), C10H12N5O13P3, charge -4, SMILES NC1=NC=NC2=C1N=CN2[C@@H]1O[C@H](COP(=O)([O-])OP(=O)([O-])OP(=O)([O-])[O-])[C@@H](O)[C@H]1O
- H2O (WATER; mnx:WATER), H2O, charge 0, SMILES [H]O[H]

The same reaction in each source database:
- BiGG DIPEPabc4 (Dipeptide transport via ABC system ala gly): ADP C10H12N5O10P2 [cytosol] + H+ [cytosol] + Phosphate [cytosol] + L alanylglycine C5H10N2O3 [cytosol] = ATP C10H12N5O13P3 [cytosol] + H2O H2O [cytosol] + L alanylglycine C5H10N2O3 [extracellular]
